An enzyme class
Reactions measured:
- H2O + O2 + Pyridoxamine phosphate <-> NH3 + Pyridoxal phosphate + H2O2
- O2 + Pyridoxine phosphate <-> Pyridoxal phosphate + H2O2
- H2O + O2 + Pyridoxamine <-> NH3 + H2O2 + Pyridoxal
- O2 + Pyridoxine <-> H2O2 + Pyridoxal
- H2O + O2 + Tryptamine <-> NH3 + H2O2 + Indole-3-acetaldehyde
- H2O + O2 + Amine <-> NH3 + Aldehyde + H2O2

EC 1.4.3.5, pyridoxal 5'-phosphate synthase (SABIO-RK enzyme)
Other names: pyridoxamine-5'-phosphate:oxygen oxidoreductase (deaminating); pyridoxamine 5'-phosphate oxidase; pyridoxamine phosphate oxidase; pyridoxine (pyridoxamine)phosphate oxidase; pyridoxine (pyridoxamine) 5'-phosphate oxidase; pyridoxaminephosphate oxidase (EC 1.4.3.5: deaminating); PMP oxidase; pyridoxol-5'-phosphate:oxygen oxidoreductase (deaminating) (incorrect); pyridoxamine-phosphate oxidase; PdxH
Class: Oxidoreductases > Acting on the CH-NH(2) group of donors > With oxygen as acceptor